Causal activity model. Organism: Drosophila melanogaster.

1. activity of Tom5 (part of TOM complex) [GO_REF:0000015]
   occurs in: mitochondrial outer membrane [PMID 36517509]
   part of: beta barrel protein insertion into mitochondrial outer membrane [PMID 36517509]
   is constitutively upstream of step 9 (Tom40 transmembrane protein transporter activity) [PMID 36517509]; step 8 (mge mitochondrial signal sequence receptor activity) [PMID 36517509]

2. activity of Tom6 (part of TOM complex) [GO_REF:0000015]
   occurs in: mitochondrial outer membrane [PMID 36517509]
   part of: beta barrel protein insertion into mitochondrial outer membrane [PMID 36517509]
   is constitutively upstream of step 9 (Tom40 transmembrane protein transporter activity) [PMID 36517509]

3. activity of Tom7 (part of TOM complex) [GO_REF:0000015]
   occurs in: mitochondrial outer membrane [PMID 36517509]
   part of: beta barrel protein insertion into mitochondrial outer membrane [PMID 36517509]
   is constitutively upstream of step 9 (Tom40 transmembrane protein transporter activity) [PMID 36517509]

4. activity of Mtx2 (part of SAM complex) [GO_REF:0000015]
   occurs in: mitochondrial outer membrane [GO_REF:0000024]
   part of: beta barrel protein insertion into mitochondrial outer membrane [GO_REF:0000111]
   is causally upstream of, positive effect (+) step 11 (CG7639 membrane insertase activity) [GO_REF:0000024]

5. activity of CG9393 (part of SAM complex) [GO_REF:0000015]
   occurs in: mitochondrial outer membrane [PMID 16528381]
   part of: beta barrel protein insertion into mitochondrial outer membrane [GO_REF:0000111]
   is causally upstream of, positive effect (+) step 11 (CG7639 membrane insertase activity) [GO_REF:0000024]

6. mitochondrial signal sequence receptor activity, enabled by Tom70 (part of TOM complex) [GO_REF:0000024]
   occurs in: mitochondrial outer membrane [GO_REF:0000033]
   part of: beta barrel protein insertion into mitochondrial outer membrane [PMID 36517509]
   provides input for step 7 (Tom20 mitochondrial signal sequence receptor activity) [GO_REF:0000024]

7. mitochondrial signal sequence receptor activity, enabled by Tom20 (part of TOM complex) [GO_REF:0000024]
   occurs in: mitochondrial outer membrane [PMID 36517509]
   part of: beta barrel protein insertion into mitochondrial outer membrane [PMID 36517509]
   provides input for step 8 (mge mitochondrial signal sequence receptor activity) [GO_REF:0000033]

8. mitochondrial signal sequence receptor activity, enabled by mge (part of TOM complex) [PMID 39575538]
   occurs in: mitochondrial outer membrane [PMID 36517509]
   part of: beta barrel protein insertion into mitochondrial outer membrane [PMID 36517509]
   provides input for step 9 (Tom40 transmembrane protein transporter activity) [GO_REF:0000024]

9. transmembrane protein transporter activity, enabled by Tom40 (part of TOM complex) [PMID 36517509]
   occurs in: mitochondrial outer membrane [PMID 36517509]
   part of: beta barrel protein insertion into mitochondrial outer membrane [PMID 36517509]
   provides input for step 10 (mitochondrial intermembrane space chaperone complex unfolded protein holdase activity) [PMID 36517509]

10. unfolded protein holdase activity, enabled by mitochondrial intermembrane space chaperone complex (made of Tim10, Tim9a) [GO_REF:0000024]
   occurs in: mitochondrial intermembrane space [GO_REF:0000111]
   part of: beta barrel protein insertion into mitochondrial outer membrane [GO_REF:0000024]
   provides input for step 11 (CG7639 membrane insertase activity) [GO_REF:0000024]

11. membrane insertase activity, enabled by CG7639 (part of SAM complex) [GO_REF:0000024]
   input: CG7639 [GO_REF:0000024]; Tom40 [GO_REF:0000024]; mge [GO_REF:0000024]; porin [GO_REF:0000024]; Porin2 [GO_REF:0000024]; CG17140 [GO_REF:0000024]; CG17139 [GO_REF:0000024]
   occurs in: mitochondrial outer membrane [GO_REF:0000024]
   part of: beta barrel protein insertion into mitochondrial outer membrane [GO_REF:0000111]

Gene products: CG17139, CG17140, CG7639, CG9393, Mtx2, Porin2, Tim10, Tim9a, Tom20, Tom40, Tom5, Tom6, Tom7, Tom70, mge, porin

Model: beta barrel protein insertion into mitochondrial outer membrane (D.mel)
The mitochondrial SAM pathway. The substrates of the SAM complex are outer membrane beta barrel proteins. These are the porins/VDACs, Tomm40 , Tomm22 (mge) and SAM50.